Organism: Shigella flexneri

Sub-pathway: ppGpp from GDP
Step 1 of 1: Guanosine-3',5'-bis(diphosphate) 3'-pyrophosphohydrolase, gene spoT (SF3690), UniProt P0AG26, EC 3.1.7.2
  guanosine 3',5'-bis(diphosphate) + H2O = GDP + diphosphate + H(+) [RHEA:14253]
  Cofactors: Mn(2+)
  Function: In eubacteria ppGpp (guanosine 3'-diphosphate 5'-diphosphate) is a mediator of the stringent response that coordinates a variety of cellular activities in response to changes in nutritional abundance. This enzyme catalyzes the degradation of ppGpp into GDP. It may also be capable of catalyzing the synthesis of ppGpp (By similarity).

Sub-pathway: ppGpp from GTP
Step 1 of 2: GTP pyrophosphokinase, gene relA (SF2797), UniProt P0AG23, EC 2.7.6.5
  GTP + ATP = guanosine 3'-diphosphate 5'-triphosphate + AMP [RHEA:22088]
  Function: In eubacteria ppGpp (guanosine 3'-diphosphate 5'-diphosphate) is a mediator of the stringent response that coordinates a variety of cellular activities in response to changes in nutritional abundance. This enzyme catalyzes the formation of pppGpp which is then hydrolyzed to form ppGpp (By similarity).
Step 2 of 2: Guanosine-5'-triphosphate,3'-diphosphate pyrophosphatase, gene gppA (SF3852), UniProt Q83PI3, EC 3.6.1.40
  guanosine 3'-diphosphate 5'-triphosphate + H2O = guanosine 3',5'-bis(diphosphate) + phosphate + H(+) [RHEA:13073]
  Evidence for the pathway: by sequence model

Pathway: ppGpp biosynthesis (purine metabolism) in Shigella flexneri.
